Organism: Homo sapiens

Complexes listed under this subunit:
1. [this subunit] x10 [PDB; PDB:4gej]
2. HT_DM_Cluster468: ATL3, ARRDC4, ATL2, ARRDC2, ATL1, ARRDC3, [this subunit] [Compleat; PMID 22036573]

Subunit: TXNIP